A lipid-related gene of Danio rerio (LIPID MAPS Proteome Database).

Catalytic Activity: (R)-mevalonate + CoA + 2 NADP(+) = (S)-3- hydroxy-3-methylglutaryl-CoA + 2 NADPH.
Pathway: Metabolic intermediate biosynthesis; (R)-mevalonate biosynthesis; (R)-mevalonate from acetyl-CoA: step 3/3.
Similarity: Belongs to the HMG-CoA reductase family.
Subcellular Location: Endoplasmic reticulum membrane; Multi-pass membrane protein.
GO function: NADP binding (IEA); hydroxymethylglutaryl-CoA reductase (NADPH) activity (IEA)
GO process: blood vessel maturation (IMP); coenzyme A metabolic process (IEA); heart morphogenesis (IMP); isoprenoid biosynthetic process (IEA)
GO component: endoplasmic reticulum membrane (IEA); integral component of membrane (IEA)
Domains: Hydroxymethylglutaryl-CoA reductase, N-terminal; Hydroxymethylglutaryl-CoA reductase, class I/II; Hydroxymethylglutaryl-CoA reductase, class I/II, NAD/NADP-binding domain; Hydroxymethylglutaryl-CoA reductase, class I/II, catalytic domain; Hydroxymethylglutaryl-CoA reductase, class I/II, conserved site; Hydroxymethylglutaryl-CoA reductase, class I/II, substrate-binding domain; Hydroxymethylglutaryl-CoA reductase, eukaryotic/arcaheal type; Hydroxymethylglutaryl-CoA reductase, metazoan; Sterol-sensing domain

The entry described above is hmgcrb, 3-hydroxy-3-methylglutaryl-CoA reductase b (Danio rerio).